Insig1 (MGI:MGI:1916289)
GO-CAM causal activity model. Organism: Mus musculus.

Annotated activities:
- Insig1 acts causally upstream of or within cholesterol metabolic process [genetic interaction: PMID 16100574]
- Insig1 acts causally upstream of or within middle ear morphogenesis [genetic interaction: PMID 16955138]
- Insig1 acts causally upstream of or within negative regulation of fat cell differentiation [direct assay: PMID 12869692]
- Insig1 acts causally upstream of or within negative regulation of steroid biosynthetic process [genetic interaction: PMID 16100574]
- Insig1 acts causally upstream of or within cranial suture morphogenesis [genetic interaction: PMID 16955138]
- Insig1 acts causally upstream of or within sterol biosynthetic process [genetic interaction: PMID 16955138]
- Insig1 acts causally upstream of or within triglyceride metabolic process [genetic interaction: PMID 16100574]
- Insig1 acts causally upstream of or within roof of mouth development [genetic interaction: PMID 16955138]
- Insig1 acts causally upstream of or within negative regulation of fatty acid biosynthetic process [genetic interaction: PMID 16100574]
- Insig1 acts causally upstream of or within inner ear morphogenesis [genetic interaction: PMID 16955138]
- Insig1 acts causally upstream of or within cholesterol biosynthetic process [genetic interaction: PMID 16955138]
- Insig1 acts causally upstream of or within response to sterol depletion [direct assay: PMID 12242332]
- Insig1 has protein binding; input Scap [physical interaction: PMID 12242332]
- Insig1 has protein binding; input Srebf2 [physical interaction: PMID 12242332]
Other statements:
- Insig1 (located in endoplasmic reticulum) [author statement supported by traceable reference: PMID 12242332]